Pyridones
organism not stated, Comparative Toxicogenomics Database, MeSH D011728

Interactions in context:
- Pyridones analog binds to and results in decreased activity of MMP3 protein (PMID 15237990)
